Pathway figure: Proposed pathway model of Phd2 regulation on chondrocyte survival and differentiation
Paper: Conditional Deletion of Prolyl Hydroxylase Domain-Containing Protein 2 (Phd2) Gene Reveals Its Essential Role in Chondrocyte Function and Endochondral Bone Formation. Shaohong Cheng, et al. Endocrinology. 2016 Jan;157(1):127-140. PMC4701886, F7
Automatic matches of the figure's words to Mus musculus gene names (unchecked): Hif1a, Epo, Sox9

Caption: A proposed pathway model of Phd2 regulation on chondrocyte survival and differentiation. Phd2 is a major regulator for HIF degradation and therefore inhibits HIF signaling in chondrocytes. Depletion of Phd2 leads to the up-regulation of HIF-1α and further activates HIF downstream targets, Epo, VEGF, and glycolytic enzymes. Activation of HIF-1α signaling increases expression of chondrogenic genes such as Sox9 and Osx and promotes chondrocyte survival and differentiation. An increase in the HIF-1α level in Phd2 deficient chondrocytes also feedback up-regulates Phd3, the major regulator for HIF-2α. Phd2 also regulates chondrogenic genes via HIF-independent mechanisms.
